Reaction catalysed:
- 4-coumaroyl-CoA + S-adenosyl-L-methionine = N-(4-coumaroyl)-L-homoserine lactone + S-methyl-5'-thioadenosine + CoA + H(+)
Rhea reactions: 4-coumaroyl-CoA + S-adenosyl-L-methionine = N-(4-coumaroyl)-L-homoserine lactone + S-methyl-5'-thioadenosine + CoA + H(+) (RHEA:37491)

Swiss-Prot proteins (1 in 1 organisms):
- Rhodopseudomonas palustris (strain ATCC BAA-98 / CGA009): rpaI (Q6NCZ6)

This is EC 2.3.1.229, 4-coumaroyl-homoserine lactone synthase.
Other names: p-coumaryl-homoserine lactone synthase
Class: Transferases (EC 2.-.-.-) > Acyltransferases (EC 2.3.-.-) > Transferring groups other than amino-acyl groups (EC 2.3.1.-)
Comments:
- The enzyme is found in the bacterium Rhodopseudomonas palustris, which produces N-(4-coumaroyl)-L-homoserine lactone as a quorum-sensing signal.
